Organism: Homo sapiens
Source: DIANA-TarBase

Experimentally supported targets (42):
- AGFG1 (ArfGAP with FG repeats 1)
- ANKHD1-EIF4EBP3 (ANKHD1-EIF4EBP3 readthrough)
- AQR (aquarius intron-binding spliceosomal factor)
- ARID1A (AT-rich interaction domain 1A)
- ASF1A (anti-silencing function 1A histone chaperone)
- ATF7IP2 (activating transcription factor 7 interacting protein 2)
- CD69 (CD69 molecule)
- CPOX (coproporphyrinogen oxidase)
- DIS3L (DIS3 like exosome 3'-5' exoribonuclease)
- EEF1E1 (eukaryotic translation elongation factor 1 epsilon 1)
- ELF1 (E74 like ETS transcription factor 1)
- FAM111B (FAM111 trypsin like peptidase B)
- GRPEL2 (GrpE like 2, mitochondrial)
- HIVEP1 (HIVEP zinc finger 1)
- HMCN1 (hemicentin 1)
- KPNA2 (karyopherin subunit alpha 2)
- LRRC47 (leucine rich repeat containing 47)
- MAML2 (mastermind like transcriptional coactivator 2)
- MDM2 (MDM2 proto-oncogene)
- MMACHC (metabolism of cobalamin associated C)
- PCGF3 (polycomb group ring finger 3)
- PIP4K2A (phosphatidylinositol-5-phosphate 4-kinase type 2 alpha)
- POLH (DNA polymerase eta)
- POLR2C (RNA polymerase II subunit C)
- POU2F1 (POU class 2 homeobox 1)
- PPP3CB (protein phosphatase 3 catalytic subunit beta)
- PSMD5 (proteasome 26S subunit, non-ATPase 5)
- RAB27A (RAB27A, member RAS oncogene family)
- RINT1 (RAD50 interactor 1)
- RLF (RLF zinc finger)
- SEC24B (SEC24 homolog B, COPII component)
- SF3B1 (splicing factor 3b subunit 1)
- SLC35A5 (solute carrier family 35 member A5)
- SPICE1 (spindle and centriole associated protein 1)
- TBL1XR1 (TBL1X/Y related 1)
- TFCP2 (transcription factor CP2)
- TMEM123 (transmembrane protein 123)
- TRIM71 (tripartite motif containing 71)
- TUBGCP4 (tubulin gamma complex component 4)
- VKORC1L1 (vitamin K epoxide reductase complex subunit 1L1)
- ZFX (zinc finger protein X-linked)
- ZNF121 (zinc finger protein 121)

microRNA: hsa-miR-744-3p
